MNXR200831: decanoyl-[acyl-carrier protein] acetylenase

Reaction: 4 oxidized [2Fe-2S]-[ferredoxin] (MNXM1089881) + dec-9-ynoyl-[ACP] (MNXM1563218) + 4 H2O (WATER) = 4 reduced [2Fe-2S]-[ferredoxin] (MNXM1089882) + decanoyl-[ACP] (MNXM1091251) + 2 O2 (MNXM735438)
Not balanced or not checked.
Compounds:
- oxidized [2Fe-2S]-[ferredoxin] (MNXM1089881; rheaG:10000)
- dec-9-ynoyl-[ACP] (MNXM1563218; rheaG:16917)
- H2O (WATER; mnx:WATER), H2O, charge 0, SMILES [H]O[H]
- reduced [2Fe-2S]-[ferredoxin] (MNXM1089882; rheaG:10001)
- decanoyl-[ACP] (MNXM1091251; rheaG:9640)
- O2 (MNXM735438; chebi:15379), O2, charge 0, SMILES O=O
EC numbers: 1.14.19.78 (decanoyl-[acyl-carrier protein] acetylenase)

The same reaction in each source database:
- Rhea 65808: decanoyl-[ACP] + 4 reduced [2Fe-2S]-[ferredoxin] + 2 O2 + 4 H(+) = dec-9-ynoyl-[ACP] + 4 oxidized [2Fe-2S]-[ferredoxin] + 4 H2O
